RPE Necroptosis in Response to Oxidative Stress and in AMD
RPE Necroptosis in Response to Oxidative Stress and in AMD. Jakub Hanus, et al. Ageing Res Rev. ;24(0 0):286-298. PMC4661094, F2

Activation of TNF receptor leads to activation of RIP1 and RIP3 kinases when caspase-8 is not present or inactive. Autophosporylations of RIP1 and RIP3 leads to formation on necrosome, a complex that initiates necrotic signaling pathway. Necrosome recruits MLKL protein and assembles signaling complex at the membrane rafts. Recruitment of the PGAM5 marks translocation of the complex to hydrophilic environment and attachment to the mitochondrial membrane and activation of Drp1 protein that leads to mitochondrial fission and cell death. In the necrosis triggered by calcium overload, opening of mPTP leads to decrease of mitochondrial membrane potential, collapse of ATP production and release of ROS and triggering of necrosis in RIP3 dependent manner, although the signaling pathways leading to that event are unknown.

Possible Homo sapiens genes, matched automatically to the figure's text: TRAF2, TRADD, RIPK3, MLKL
